Curated chemical-gene interactions, Comparative Toxicogenomics Database
Organism: Homo sapiens

The compound results in increased expression of mRNA:
- BAX, CDKN1A, ESR1, ESR2, PGR, TFF1, TP53 (PMID 34142587)

The compound results in decreased expression of mRNA:
- BCL2 (PMID 34142587)

Effects on cell and tissue processes:
- the compound results in increased apoptotic process, in MCF-7 Cells (PMID 34142587)
- [the compound results in increased apoptotic process] which results in increased lactate dehydrogenase activity, in MCF-7 Cells, Extracellular Fluid (PMID 34142587)
- the compound results in increased cell population proliferation, in MCF-7 Cells (PMID 34142587)
- the compound results in decreased cellular metabolic process, in MCF-7 Cells (PMID 34142587)
- the compound results in increased DNA catabolic process, endonucleolytic, in MCF-7 Cells (PMID 34142587)
- the compound results in increased lactate dehydrogenase activity, in MCF-7 Cells, Extracellular Fluid (PMID 34142587)
- the compound results in increased lipid oxidation, in MCF-7 Cells (PMID 34142587)
- [the compound results in increased lipid oxidation] which results in increased abundance of Malondialdehyde, in MCF-7 Cells (PMID 34142587)
- the compound results in increased micronucleus organization, in MCF-7 Cells (PMID 34142587)
- the compound results in increased nuclear envelope budding, in MCF-7 Cells (PMID 34142587)
- the compound results in increased positive regulation of intracellular estrogen receptor signaling pathway, in Mammary Glands, Human, Cell Line (PMID 25449125)

Compound: flumethrin (MeSH C041392)
